Siglec1: innate immunity interactions
Curated in InnateDB. Organism: Mus musculus.

Clec10a interacts with Siglec1 (physical association). pull down, lymph node, PMID 15364954
Clec10a physically interacts with Siglec1 (physical interaction). pull down, lymph node, PMID 15364954
Complex of 45 interactors (physical association; Oasl1 dna, Irf7 dna, Fgl2 dna, Ccl5 dna, Edil3 dna, Hist1h2bb dna, Il10 dna, Rsad2 dna, Ccrn4l dna, Mx1 dna, Cd72 dna, Ifih1 dna, Cmpk2 dna, Zfp583 dna, Cbr2 dna, Oas3 dna, Mx2 dna, Gpr85 dna, Ifi27l2a dna, Bank1 dna, Olfr1230 dna, Oasl2 dna, Il27 dna, Stard6 dna, Ddx60 dna, Ddhd1 dna, Nusap1 dna, Nt5c3 dna, Rtp4 dna, Mrto4 dna, Cenpw dna, Htr2a dna, Siglec1 dna, Fbxo39 dna, Rad51 dna, Usp18 dna, Cdkn2c dna, Rdh14 dna, Plk1 dna, Ddx58 dna, Gm5129 dna, Dhx58 dna). chromatin immunoprecipitation assay, macrophage, bone marrow, PMID 22982991
MUC1 interacts with Siglec1 (physical association). pull down, epithelial cell, breast adenocarcinoma cell line, PMID 10610356
Mrc1 physically interacts with Siglec1 (physical interaction). affinity chromatography technology, PMID 10575006
SPN interacts with Siglec1 (physical association). pull down, epithelial cell, ovary cell line, PMID 11238599
Selplg interacts with Siglec1 (physical association). pull down, T cell, T-lymphoma cell line, PMID 11238599
Siglec1 interacts with Spn (physical association). pull down, T cell, T-lymphoma cell line, PMID 11238599